A human gene variant entry

## Variations
- mutations; OmimVar: 603711

## Networks
- Bile acid biosynthesis (nt06022)

## Diseases
- Congenital bile acid synthesis defect (H00628)

This variant is CYP7B1 deficiency.
KEGG variant 9420v1, Homo sapiens
Type: Loss of function
Gene: CYP7B1  cytochrome P450 7B1 isoform 1

## References
- Tsaousidou MK et al. Sequence alterations within CYP7B1 implicate defective cholesterol homeostasis in motor-neuron degeneration. Am J Hum Genet 82:510-5 (2008) doi:10.1016/j.ajhg.2007.10.001
